Text mining of the figure suggests these Homo sapiens genes: TF, MYC, TP53, EGFR, APC, CHEK2, PTK2, DMD, ATM, NCOR2, DAXX, POLE, PRKDC, MYBL2, TSC1, CTNNB1, RB1, MAP3K5, EZH2, XRCC5, PML, POU2F1, SNW1, RAD9A, CREBBP, RBL2, PRKAA2, TFDP1, MCM7, RPA1, CDK1, CDK2, ARID4A, TRIM28, NUP214

Caption: (A) Phosphorylation-based cancer hallmarks using integrated personalized signatures (pCHIPS) analysis for patient RA40 revealed strong enrichment of cell cycle and PI3K-AKT-mTOR pathway networks. The pCHIPS wheel summarizes enrichment between genes in each patient-specific network and the corresponding pCHIPS category: labels indicate categories with significant enrichment after multi-hypothesis correction (FDR < 0.1). Black dots indicate SNV and copy-number genomic events in this patient. Patient-specific network nodes and edges related to cell cycle pathway (B, C), nuclear receptor pathway (D), PI3K-AKT-mTOR pathway (E), and stemness pathways (F). Edges belonging to both the patient-specific network model and the cell cycle related scaffold network are shown as thick yellow edges, while corresponding genes are shaded in dark grey. Yellow arrows indicate that the upstream kinase directly phosphorylates the downstream substrate. “Circleplot” quadrants for each gene summarize genomic, transcriptomic and phosphoproteomic activity relevant to metastatic CRPC phenotype (upper right: amplification; lower right: deletion; lower left: mutation; upper left: transcriptional regulatory activity; center: kinase regulatory activity). Node “ears” peripherally attached to circleplots represent relative phosphorylation of specific, functionally annotated peptides sites on each protein. Genes and edges that are not represented in the patient-specific network but are in the scaffold network are shown in light grey. See also , .
Paper: Phosphoproteome Integration Reveals Patient-Specific Networks in Prostate Cancer. Justin M. Drake, et al. Cell. ;166(4):1041-1054. PMC4985183, F5
Pathway figure: Phosphoproteome Integration Reveals Patient-Specific Networks in Prostate Cancer
